Succinate dehydrogenase complex, subunit A, flavoprotein (gene SDHA, UniProt A7E3V1, BMDBP00879)

Organism: Bos taurus
Type: enzyme
General function: Energy production and conversion

Associated metabolites
FAD